T cell activation
Source: NCI Pathway Interaction Database, through Pathway Commons. Organism: Homo sapiens.
The pairs below are inferred automatically from reactions and complexes. Any citations are for those, not for the pair itself.

Relations between its molecules:
- BLNK changes the state of PRKCB [PMID 1319997, 1374290, 1376928, 1599430, 1705565, 1708307 and 39 more].
- BTK changes the state of PRKCB [PMID 1319997, 1374290, 1376928, 1599430, 1705565, 1708307 and 45 more].
- Each of CD247, CD3G changes the state of LAT [PMID 1374684, 1381348, 2466336, 2833705, 7543144, 7544353 and 144 more].
- Each of CD28, CD80, CD86 changes the state of PIK3CA [PMID 7509360, 7568038, 8146197, 8164687, 8183372].
- CHUK changes the state of NFKBIA [PMID 7479976, 7739562, 7796813, 7878466, 8550590, 8601309 and 145 more].
- GRAP2 changes the state of CDC42 [PMID 8805223, 8990121, 12874226]; HRAS [PMID 1379346, 1549362, 1652056, 1708307, 2116237, 2121370 and 106 more]; NRAS [PMID 1379346, 1708307, 8125934, 8316840, 8903320, 9115251 and 24 more]; RAC1 [PMID 1374684, 1381348, 1652056, 2466336, 2833705, 7543144 and 210 more].
- IKBKB changes the state of NFKBIA [PMID 7479976, 7739562, 7796813, 7878466, 8550590, 8601309 and 151 more].
- LAT changes the state of CDC42 [PMID 8805223, 8990121, 12874226]; HRAS [PMID 1371879, 1377053, 1379346, 1549362, 1569084, 1652056 and 202 more]; NRAS [PMID 1371879, 1377053, 1379346, 1569084, 1708307, 1721591 and 126 more]; RAC1 [PMID 1652056, 7627555, 7982920, 8052307, 8990121, 9029085 and 84 more].
- LCK changes the state of CD28 [PMID 7568038, 8662792, 8673699, 14647476]; CD80, CD86 [PMID 7568038].
- LCP2 changes the state of CDC42 [PMID 8805223, 8990121, 12874226]; HRAS [PMID 1379346, 1549362, 1652056, 1708307, 2116237, 2121370 and 106 more]; NRAS [PMID 1379346, 1708307, 8125934, 8316840, 8903320, 9115251 and 25 more]; RAC1 [PMID 1652056, 7627555, 7982920, 8052307, 8990121, 9029085 and 84 more].
- MAPK1 changes the state of FOS [PMID 7588633, 7816602, 10617617, 11739397, 12134156, 12972619 and 13 more]; JUN [PMID 1496019, 1922387, 7600582, 7737130, 7744008, 7992057 and 167 more].
- MAPK3 changes the state of FOS [PMID 7588633, 7816602, 10617617, 11739397, 12134156, 12972619 and 14 more]; JUN [PMID 1496019, 1922387, 7600582, 7737130, 7744008, 7992057 and 167 more].
- MAPK8 changes the state of JUN [PMID 1496019, 1922387, 7600582, 7652575, 7737130, 7744008 and 198 more].
- NCK1 changes the state of CDC42 [PMID 8805223, 8990121, 11817894, 12874226, 14724572, 15005707 and 6 more]; RAC1 [PMID 7479768, 7721814, 7753201, 7980444, 8276860, 8297393 and 161 more].
- NCK2 changes the state of CDC42 [PMID 11817894, 14724572, 15005707, 15788770, 15897874, 16517730 and 3 more]; RAC1 [PMID 7479768, 7721814, 7753201, 7980444, 8276860, 8297393 and 160 more].
- Each of PLCB1, PLCB2, PLCB3 changes the state of PRKCB [PMID 1319997, 1333955, 1374290, 1376928, 1599430, 1644792 and 60 more].
- PLCG1 changes the state of HRAS [PMID 1319997, 1379346, 1708307, 2558572, 3144974, 7637786 and 53 more]; NRAS [PMID 1319997, 1379346, 1708307, 2558572, 3144974, 8125934 and 33 more]; PRKCB [PMID 1319997, 1333955, 1644792, 1708307, 2550068, 2558572 and 54 more].
- PLCG2 changes the state of PRKCB [PMID 1319997, 1333955, 1334462, 1374290, 1376928, 1599430 and 63 more].
- RAC1 changes the state of MAP3K1 [PMID 7600581, 7600582, 7992057, 8910292, 9305638, 9487126 and 10 more].
- VAV1 changes the state of CDC42 [PMID 8805223, 8990121, 9032261, 9799231, 10446041, 11950933 and 9 more]; RAC1 [PMID 1372019, 1374684, 1381348, 1652056, 2466336, 2833705 and 385 more].
- ZAP70 changes the state of GRAP2 [PMID 8702662, 8892604, 9233604, 9647226, 10903746, 11048639 and 1 more].
- Each of CD247, CD3D, CD3E, CD3G controls phosphorylation of LAT [PMID 9489702, 10562325, 10640739, 10811803, 11368773, 11752630 and 2 more].
- CHUK controls phosphorylation of NFKBIA [PMID 7479976, 7739562, 7796813, 7878466, 8550590, 8601309 and 138 more].
- IKBKB controls phosphorylation of NFKBIA [PMID 7479976, 7739562, 7796813, 7878466, 8550590, 8601309 and 144 more].
- LCK controls phosphorylation of CD28 [PMID 7568038, 8673699, 14647476].
- MAP3K1 controls phosphorylation of MAPK8 [PMID 7600581, 7600582, 7652575, 8805275, 8910292, 9108083 and 22 more].
- MAPK8 controls phosphorylation of JUN [PMID 1496019, 1922387, 7600582, 7652575, 7737130, 7744008 and 188 more].
- ZAP70 controls phosphorylation of LAT [PMID 9489702, 10395678, 10562325, 10640739, 10811803, 11094261 and 27 more]; LCP2 [PMID 8702662, 8892604, 9047237, 11046020, 12817019, 15388330 and 21 more].
- Each of BLNK, BTK controls production of 1D-myo-inositol 1,4,5-trisphosphate [PMID 1319997, 1708307, 2558572, 3144974, 8125934, 8316840 and 20 more].
- PIK3CA controls production of 1-phosphatidyl-1D-myo-inositol 3,4,5-trisphosphate [PMID 10508235, 10551845, 11406365, 12461567, 13678960, 15653324 and 7 more].
- PIK3CB controls production of 1-phosphatidyl-1D-myo-inositol 3,4,5-trisphosphate [PMID 8246984, 10508235, 10551845, 11406365, 11752399, 11916960 and 9 more].
- PIK3R1 controls production of 1-phosphatidyl-1D-myo-inositol 3,4,5-trisphosphate [PMID 10551845, 13678960, 19036708].
- Each of PLCB1, PLCB2, PLCB3 controls production of 1D-myo-inositol 1,4,5-trisphosphate [PMID 1319997, 1328213, 1708307, 2558572, 3144974, 7683662 and 35 more].
- PLCG1 controls production of 1D-myo-inositol 1,4,5-trisphosphate [PMID 1319997, 1708307, 2558572, 3144974, 7486687, 8050374 and 34 more].
- PLCG2 controls production of 1D-myo-inositol 1,4,5-trisphosphate [PMID 1319997, 1708307, 2558572, 3144974, 8125934, 8316840 and 28 more].
- PTEN controls production of 1-phosphatidyl-1D-myo-inositol 3,4,5-trisphosphate [PMID 10551845, 15653324, 17097148, 17373657, 17988211, 18651095].
- Found in complexes with one another: GRAP2, LAT, LCP2, NCK1, VAV1 [PMID 9489702, 15696170, 16938345, 17148460].
- Found in complexes with one another: NCK1, PAK1 [PMID 12034353].
- Found in complexes with one another: NCK1, PAK2.
- Found in complexes with one another: GRAP2, LAT, LCP2, PLCG1 [PMID 9489702, 12040176, 15343367, 15696170, 16938345, 17148460].
- Found in complexes with one another: CD247, CD3D, CD3E, CD3G, ZAP70 [PMID 12040176, 14681455, 15343367, 16418397, 23348415, 28920588 and 3 more].
- Found in complexes with one another: NCK2, PAK1.
- Found in complexes with one another: PAK1, RAC1.
- Found in complexes with one another: NCK2, PAK2.
- Found in complexes with one another: PAK2, RAC1.
- Found in complexes with one another: PAK3, RAC1.
- Found in complexes with one another: CD28, CD80.
- Found in complexes with one another: CD28, CD86.
- Found in complexes with one another: FOS, JUN [PMID 7816143, 8628277, 9334186, 9443941, 9510247, 9732876 and 8 more].

Genes (43): BLNK, BTK, CD247, CD28, CD3D, CD3E, CD3G, CD80, CD86, CDC42, CHUK, FOS, GRAP2, HRAS, IKBKB, JUN, LAT, LCK, LCP2, MAP3K1, MAPK1, MAPK3, MAPK8, NCK1, NCK2, NFKBIA, NRAS, PAK1, PAK2, PAK3, PIK3CA, PIK3CB, PIK3R1, PLCB1, PLCB2, PLCB3, PLCG1, PLCG2, PRKCB, PTEN, RAC1, VAV1, ZAP70
Small molecules (2): 1-phosphatidyl-1D-myo-inositol 3,4,5-trisphosphate; 1D-myo-inositol 1,4,5-trisphosphate